GAPDHP72 (Homo sapiens): relations recorded in Comparative Toxicogenomics Database

GAPDHP72 is affected by Arsenic [PMID 32525701]; N-methyl-4-phenylpyridinium [PMID 24810058].